lactate fermentation (BRENDA pathway; reactions matched in BKMS-react)

1. (S)-Lactate = (R)-lactate
   enzyme: lactate racemase (EC 5.1.2.1); mandelate racemase (EC 5.1.2.2); no enzyme assigned
   note: natural substrates
   ids: KEGG R01450; MetaCyc LACTATE-RACEMASE-RXN,RXN-22603; BRENDA BR178
2. (S)-lactate + NAD+ = pyruvate + NADH + H+
   enzyme: L-lactate dehydrogenase (EC 1.1.1.27) [Homo sapiens LDHAL6A, LDHAL6B, LDHA, LDHB, LDHC; Mus musculus Ldha, Ldhb, Ldhc; Bacillus subtilis subsp. subtilis str. 168 ldh]; D-lactate dehydrogenase (EC 1.1.1.28) [Escherichia coli K-12 ldhA]; L-2-hydroxycarboxylate dehydrogenase (NAD+) (EC 1.1.1.337); malate dehydrogenase (EC 1.1.1.37) [Homo sapiens MDH1, MDH2, PHGDH; Mus musculus Mdh1, Mdh2; Saccharomyces cerevisiae S288C MDH2, MDH1, MDH3; Escherichia coli K-12 mdh; Arabidopsis thaliana MDH1, MDH2, MDH3, At1g53240, At3g15020, At3g47520, PMDH1, PMDH2; Bacillus subtilis subsp. subtilis str. 168 mdh]; L-2-hydroxycarboxylate dehydrogenase [NAD(P)+] (EC 1.1.1.375); malate dehydrogenase (oxaloacetate-decarboxylating) (EC 1.1.1.38) [Homo sapiens ME2; Mus musculus Me2; Saccharomyces cerevisiae S288C MAE1; Escherichia coli K-12 maeA; Bacillus subtilis subsp. subtilis str. 168 mleA, maeA, malS]
   note: natural substrates
   ids: KEGG R00703; MetaCyc L-LACTATE-DEHYDROGENASE-RXN; SABIO-RK 61; BRENDA BR29287
3. (S)-lactate + 2 ferricytochrome c = pyruvate + 2 ferrocytochrome c + 2 H+
   enzyme: L-lactate dehydrogenase (cytochrome) (EC 1.1.2.3) [Saccharomyces cerevisiae S288C CYB2]
   note: natural substrates
   ids: KEGG R00196; SABIO-RK 188; BRENDA BR33683
Gene names in square brackets are Swiss-Prot proteins with that EC number.